Ionomycin (part 18 of 18)
Oryctolagus cuniculus, Comparative Toxicogenomics Database, MeSH D015759

- [Tetradecanoylphorbol Acetate co-treated with Ionomycin] affects the expression of USP36 mRNA (PMID 25613284)
- [Tetradecanoylphorbol Acetate co-treated with Ionomycin] results in decreased expression of USP40 mRNA (PMID 25613284)
- [Tetradecanoylphorbol Acetate co-treated with Ionomycin] results in increased expression of USP42 mRNA (PMID 25613284)
- [Tetradecanoylphorbol Acetate co-treated with Ionomycin] results in increased expression of USP45 mRNA (PMID 25613284)
- [Tetradecanoylphorbol Acetate co-treated with Ionomycin] results in increased expression of USP48 mRNA (PMID 25613284)
- [Tetradecanoylphorbol Acetate co-treated with Ionomycin] results in decreased expression of USP8 mRNA (PMID 25613284)
- [Tetradecanoylphorbol Acetate co-treated with Ionomycin] results in increased expression of UTP11 mRNA (PMID 25613284)
- [Tetradecanoylphorbol Acetate co-treated with Ionomycin] results in increased expression of UTP14A mRNA (PMID 25613284)
- [Tetradecanoylphorbol Acetate co-treated with Ionomycin] results in increased expression of UTP15 mRNA (PMID 25613284)
- [Tetradecanoylphorbol Acetate co-treated with Ionomycin] results in increased expression of UTP20 mRNA (PMID 25613284)
- [Tetradecanoylphorbol Acetate co-treated with Ionomycin] results in increased expression of UTP23 mRNA (PMID 25613284)
- [Tetradecanoylphorbol Acetate co-treated with Ionomycin] results in increased expression of UTP3 mRNA (PMID 25613284)
- [Tetradecanoylphorbol Acetate co-treated with Ionomycin] results in increased expression of UTP4 mRNA (PMID 25613284)
- [Tetradecanoylphorbol Acetate co-treated with Ionomycin] results in increased expression of UTP6 mRNA (PMID 25613284)
- [Tetradecanoylphorbol Acetate co-treated with Ionomycin] results in decreased expression of UTRN mRNA (PMID 25613284)
- [Tetradecanoylphorbol Acetate co-treated with Ionomycin] results in decreased expression of UVRAG mRNA (PMID 25613284)
- [Tetradecanoylphorbol Acetate co-treated with Ionomycin] results in increased expression of UXS1 mRNA (PMID 25613284)
- [Tetradecanoylphorbol Acetate co-treated with Ionomycin] results in increased expression of UXT mRNA (PMID 25613284)
- [Tetradecanoylphorbol Acetate co-treated with Ionomycin] results in increased expression of VAMP1 mRNA (PMID 25613284)
- [Tetradecanoylphorbol Acetate co-treated with Ionomycin] results in decreased expression of VAMP5 mRNA (PMID 25613284)
- [Tetradecanoylphorbol Acetate co-treated with Ionomycin] results in decreased expression of VAMP7 mRNA (PMID 25613284)
- [Tetradecanoylphorbol Acetate co-treated with Ionomycin] results in decreased expression of VAMP8 mRNA (PMID 25613284)
- [Tetradecanoylphorbol Acetate co-treated with Ionomycin] results in increased expression of VARS1 mRNA (PMID 25613284)
- [Tetradecanoylphorbol Acetate co-treated with Ionomycin] results in decreased expression of VASH1 mRNA (PMID 25613284)
- [Tetradecanoylphorbol Acetate co-treated with Ionomycin] results in decreased expression of VAT1 mRNA (PMID 25613284)
- [Tetradecanoylphorbol Acetate co-treated with Ionomycin] results in decreased expression of VAV1 mRNA (PMID 25613284)
- [Tetradecanoylphorbol Acetate co-treated with Ionomycin] results in decreased expression of VAV3 mRNA (PMID 25613284)
- [Tetradecanoylphorbol Acetate co-treated with Ionomycin] results in increased expression of VBP1 mRNA (PMID 25613284)
- [Tetradecanoylphorbol Acetate co-treated with Ionomycin] results in decreased expression of VCAN mRNA (PMID 25613284)
- [Tetradecanoylphorbol Acetate co-treated with Ionomycin] results in increased expression of VCF1 mRNA (PMID 25613284)
- [Tetradecanoylphorbol Acetate co-treated with Ionomycin] results in decreased expression of VCPIP1 mRNA (PMID 25613284)
- [Tetradecanoylphorbol Acetate co-treated with Ionomycin] affects the expression of VDAC1 mRNA (PMID 25613284)
- [Tetradecanoylphorbol Acetate co-treated with Ionomycin] results in increased expression of VDAC2 mRNA (PMID 25613284)
- [Tetradecanoylphorbol Acetate co-treated with Ionomycin] results in increased expression of VEGFA mRNA (PMID 25613284)
- [Tetradecanoylphorbol Acetate co-treated with Ionomycin] results in decreased expression of VEZF1 mRNA (PMID 25613284)
- [Tetradecanoylphorbol Acetate co-treated with Ionomycin] results in decreased expression of VGLL4 mRNA (PMID 25613284)
- [Tetradecanoylphorbol Acetate co-treated with Ionomycin] results in decreased expression of VIM mRNA (PMID 25613284)
- [Tetradecanoylphorbol Acetate co-treated with Ionomycin] results in decreased expression of VKORC1 mRNA (PMID 25613284)
- [Tetradecanoylphorbol Acetate co-treated with Ionomycin] results in increased expression of VKORC1L1 mRNA (PMID 25613284)
- [Tetradecanoylphorbol Acetate co-treated with Ionomycin] results in decreased expression of VMA12 mRNA (PMID 25613284)
- [Tetradecanoylphorbol Acetate co-treated with Ionomycin] results in increased expression of VMP1 mRNA (PMID 25613284)
- [Tetradecanoylphorbol Acetate co-treated with Ionomycin] affects the expression of VNN1 mRNA (PMID 25613284)
- [Tetradecanoylphorbol Acetate co-treated with Ionomycin] results in decreased expression of VPS13D mRNA (PMID 25613284)
- [Tetradecanoylphorbol Acetate co-treated with Ionomycin] results in decreased expression of VPS16 mRNA (PMID 25613284)
- [Tetradecanoylphorbol Acetate co-treated with Ionomycin] results in increased expression of VPS26A mRNA (PMID 25613284)
- [Tetradecanoylphorbol Acetate co-treated with Ionomycin] results in decreased expression of VPS26B mRNA (PMID 25613284)
- [Tetradecanoylphorbol Acetate co-treated with Ionomycin] results in decreased expression of VPS28 mRNA (PMID 25613284)
- [Tetradecanoylphorbol Acetate co-treated with Ionomycin] results in increased expression of VPS29 mRNA (PMID 25613284)
- [Tetradecanoylphorbol Acetate co-treated with Ionomycin] results in decreased expression of VPS33A mRNA (PMID 25613284)
- [Tetradecanoylphorbol Acetate co-treated with Ionomycin] results in increased expression of VPS35 mRNA (PMID 25613284)
- [Tetradecanoylphorbol Acetate co-treated with Ionomycin] results in decreased expression of VPS39 mRNA (PMID 25613284)
- [Tetradecanoylphorbol Acetate co-treated with Ionomycin] results in decreased expression of VPS45 mRNA (PMID 25613284)
- [Tetradecanoylphorbol Acetate co-treated with Ionomycin] results in decreased expression of VPS52 mRNA (PMID 25613284)
- [Tetradecanoylphorbol Acetate co-treated with Ionomycin] results in decreased expression of VPS53 mRNA (PMID 25613284)
- [Tetradecanoylphorbol Acetate co-treated with Ionomycin] results in decreased expression of VPS54 mRNA (PMID 25613284)
- [Tetradecanoylphorbol Acetate co-treated with Ionomycin] results in increased expression of VRK1 mRNA (PMID 25613284)
- [Tetradecanoylphorbol Acetate co-treated with Ionomycin] results in decreased expression of VRK2 mRNA (PMID 25613284)
- [Tetradecanoylphorbol Acetate co-treated with Ionomycin] results in decreased expression of VSIG2 mRNA (PMID 25613284)
- [Tetradecanoylphorbol Acetate co-treated with Ionomycin] results in decreased expression of VSIG4 mRNA (PMID 25613284)
- [Tetradecanoylphorbol Acetate co-treated with Ionomycin] results in decreased expression of VTI1B mRNA (PMID 25613284)
- [Tetradecanoylphorbol Acetate co-treated with Ionomycin] results in increased expression of WARS1 mRNA (PMID 25613284)
- [Tetradecanoylphorbol Acetate co-treated with Ionomycin] results in decreased expression of WASF3 mRNA (PMID 25613284)
- [Tetradecanoylphorbol Acetate co-treated with Ionomycin] results in decreased expression of WASHC2C mRNA (PMID 25613284)
- [Tetradecanoylphorbol Acetate co-treated with Ionomycin] results in decreased expression of WASHC3 mRNA (PMID 25613284)
- [Tetradecanoylphorbol Acetate co-treated with Ionomycin] results in decreased expression of WASHC4 mRNA (PMID 25613284)
- [Tetradecanoylphorbol Acetate co-treated with Ionomycin] results in decreased expression of WASHC5 mRNA (PMID 25613284)
- [Tetradecanoylphorbol Acetate co-treated with Ionomycin] results in increased expression of WBP11 mRNA (PMID 25613284)
- [Tetradecanoylphorbol Acetate co-treated with Ionomycin] results in increased expression of WBP4 mRNA (PMID 25613284)
- [Tetradecanoylphorbol Acetate co-treated with Ionomycin] results in increased expression of WDFY1 mRNA (PMID 25613284)
- [Tetradecanoylphorbol Acetate co-treated with Ionomycin] results in decreased expression of WDFY2 mRNA (PMID 25613284)
- [Tetradecanoylphorbol Acetate co-treated with Ionomycin] results in decreased expression of WDFY3 mRNA (PMID 25613284)
- [Tetradecanoylphorbol Acetate co-treated with Ionomycin] results in increased expression of WDHD1 mRNA (PMID 25613284)
- [Tetradecanoylphorbol Acetate co-treated with Ionomycin] results in decreased expression of WDR1 mRNA (PMID 25613284)
- [Tetradecanoylphorbol Acetate co-treated with Ionomycin] results in increased expression of WDR12 mRNA (PMID 25613284)
- [Tetradecanoylphorbol Acetate co-treated with Ionomycin] results in increased expression of WDR25 mRNA (PMID 25613284)
- [Tetradecanoylphorbol Acetate co-treated with Ionomycin] results in increased expression of WDR3 mRNA (PMID 25613284)
- [Tetradecanoylphorbol Acetate co-treated with Ionomycin] affects the expression of WDR35 mRNA (PMID 25613284)
- [Tetradecanoylphorbol Acetate co-treated with Ionomycin] results in increased expression of WDR36 mRNA (PMID 25613284)
- [Tetradecanoylphorbol Acetate co-treated with Ionomycin] results in increased expression of WDR43 mRNA (PMID 25613284)
- [Tetradecanoylphorbol Acetate co-treated with Ionomycin] results in decreased expression of WDR44 mRNA (PMID 25613284)
- [Tetradecanoylphorbol Acetate co-treated with Ionomycin] results in increased expression of WDR47 mRNA (PMID 25613284)
- [Tetradecanoylphorbol Acetate co-treated with Ionomycin] results in increased expression of WDR54 mRNA (PMID 25613284)
- [Tetradecanoylphorbol Acetate co-treated with Ionomycin] results in decreased expression of WDR7 mRNA (PMID 25613284)
- [Tetradecanoylphorbol Acetate co-treated with Ionomycin] results in increased expression of WDR73 mRNA (PMID 25613284)
- [Tetradecanoylphorbol Acetate co-treated with Ionomycin] results in increased expression of WDR75 mRNA (PMID 25613284)
- [Tetradecanoylphorbol Acetate co-treated with Ionomycin] results in increased expression of WDR77 mRNA (PMID 25613284)
- [Tetradecanoylphorbol Acetate co-treated with Ionomycin] results in decreased expression of WDR83 mRNA (PMID 25613284)
- [Tetradecanoylphorbol Acetate co-treated with Ionomycin] results in decreased expression of WDSUB1 mRNA (PMID 25613284)
- [Tetradecanoylphorbol Acetate co-treated with Ionomycin] results in increased expression of WEE1 mRNA (PMID 25613284)
- [Tetradecanoylphorbol Acetate co-treated with Ionomycin] results in decreased expression of WFDC2 mRNA (PMID 25613284)
- [Tetradecanoylphorbol Acetate co-treated with Ionomycin] results in decreased expression of WHRN mRNA (PMID 25613284)
- [Tetradecanoylphorbol Acetate co-treated with Ionomycin] results in decreased expression of WIPF1 mRNA (PMID 25613284)
- [Tetradecanoylphorbol Acetate co-treated with Ionomycin] results in decreased expression of WIPI1 mRNA (PMID 25613284)
- [Tetradecanoylphorbol Acetate co-treated with Ionomycin] results in increased expression of WIZ mRNA (PMID 25613284)
- [Tetradecanoylphorbol Acetate co-treated with Ionomycin] results in increased expression of WSB1 mRNA (PMID 25613284)
- [Tetradecanoylphorbol Acetate co-treated with Ionomycin] results in increased expression of WSB2 mRNA (PMID 25613284)
- [Tetradecanoylphorbol Acetate co-treated with Ionomycin] results in increased expression of WSCD1 mRNA (PMID 25613284)
- [Tetradecanoylphorbol Acetate co-treated with Ionomycin] results in decreased expression of WWC2 mRNA (PMID 25613284)
- [Tetradecanoylphorbol Acetate co-treated with Ionomycin] results in decreased expression of WWP2 mRNA (PMID 25613284)
- [Tetradecanoylphorbol Acetate co-treated with Ionomycin] results in decreased expression of XAF1 mRNA (PMID 25613284)
- [Tetradecanoylphorbol Acetate co-treated with Ionomycin] results in decreased expression of XBP1 mRNA (PMID 25613284)
- [Tetradecanoylphorbol Acetate co-treated with Ionomycin] results in decreased expression of XCR1 mRNA (PMID 25613284)
- [Tetradecanoylphorbol Acetate co-treated with Ionomycin] results in decreased expression of XKRX mRNA (PMID 25613284)
- [Tetradecanoylphorbol Acetate co-treated with Ionomycin] results in decreased expression of XPC mRNA (PMID 25613284)
- [Tetradecanoylphorbol Acetate co-treated with Ionomycin] results in increased expression of XPNPEP3 mRNA (PMID 25613284)
- [Tetradecanoylphorbol Acetate co-treated with Ionomycin] affects the expression of XPO1 mRNA (PMID 25613284)
- [Tetradecanoylphorbol Acetate co-treated with Ionomycin] results in increased expression of XPO5 mRNA (PMID 25613284)
- [Tetradecanoylphorbol Acetate co-treated with Ionomycin] results in decreased expression of XPO6 mRNA (PMID 25613284)
- [Tetradecanoylphorbol Acetate co-treated with Ionomycin] results in increased expression of XPOT mRNA (PMID 25613284)
- [Tetradecanoylphorbol Acetate co-treated with Ionomycin] affects the expression of XRCC1 mRNA (PMID 25613284)
- [Tetradecanoylphorbol Acetate co-treated with Ionomycin] results in increased expression of XRCC2 mRNA (PMID 25613284)
- [Tetradecanoylphorbol Acetate co-treated with Ionomycin] results in increased expression of XRN2 mRNA (PMID 25613284)
- [Tetradecanoylphorbol Acetate co-treated with Ionomycin] results in increased expression of YAE1 mRNA (PMID 25613284)
- [Tetradecanoylphorbol Acetate co-treated with Ionomycin] results in increased expression of YAF2 mRNA (PMID 25613284)
- [Tetradecanoylphorbol Acetate co-treated with Ionomycin] results in increased expression of YARS1 mRNA (PMID 25613284)
- [Tetradecanoylphorbol Acetate co-treated with Ionomycin] results in increased expression of YARS2 mRNA (PMID 25613284)
- [Tetradecanoylphorbol Acetate co-treated with Ionomycin] results in increased expression of YBX1 mRNA (PMID 25613284)
- [Tetradecanoylphorbol Acetate co-treated with Ionomycin] results in increased expression of YBX3 mRNA (PMID 25613284)
- [Tetradecanoylphorbol Acetate co-treated with Ionomycin] results in decreased expression of YIPF3 mRNA (PMID 25613284)
- [Tetradecanoylphorbol Acetate co-treated with Ionomycin] results in decreased expression of YPEL1 mRNA (PMID 25613284)
- [Tetradecanoylphorbol Acetate co-treated with Ionomycin] results in decreased expression of YPEL2 mRNA (PMID 25613284)
- [Tetradecanoylphorbol Acetate co-treated with Ionomycin] results in decreased expression of YPEL3 mRNA (PMID 25613284)
- [Tetradecanoylphorbol Acetate co-treated with Ionomycin] results in decreased expression of YPEL5 mRNA (PMID 25613284)
- [Tetradecanoylphorbol Acetate co-treated with Ionomycin] results in increased expression of YRDC mRNA (PMID 25613284)
- [Tetradecanoylphorbol Acetate co-treated with Ionomycin] results in decreased expression of YTHDC1 mRNA (PMID 25613284)
- [Tetradecanoylphorbol Acetate co-treated with Ionomycin] results in increased expression of YTHDF2 mRNA (PMID 25613284)
- [Tetradecanoylphorbol Acetate co-treated with Ionomycin] results in decreased expression of YWHAB mRNA (PMID 25613284)
- [Tetradecanoylphorbol Acetate co-treated with Ionomycin] results in increased expression of YWHAE mRNA (PMID 25613284)
- [Tetradecanoylphorbol Acetate co-treated with Ionomycin] results in increased expression of YWHAH mRNA (PMID 25613284)
- [Tetradecanoylphorbol Acetate co-treated with Ionomycin] results in increased expression of YWHAQ mRNA (PMID 25613284)
- [Tetradecanoylphorbol Acetate co-treated with Ionomycin] results in decreased expression of ZBED5 mRNA (PMID 25613284)
- [Tetradecanoylphorbol Acetate co-treated with Ionomycin] affects the expression of ZBTB1 mRNA (PMID 25613284)
- [Tetradecanoylphorbol Acetate co-treated with Ionomycin] results in increased expression of ZBTB10 mRNA (PMID 25613284)
- [Tetradecanoylphorbol Acetate co-treated with Ionomycin] results in decreased expression of ZBTB18 mRNA (PMID 25613284)
- [Tetradecanoylphorbol Acetate co-treated with Ionomycin] results in decreased expression of ZBTB20 mRNA (PMID 25613284)
- [Tetradecanoylphorbol Acetate co-treated with Ionomycin] results in increased expression of ZBTB21 mRNA (PMID 25613284)
- [Tetradecanoylphorbol Acetate co-treated with Ionomycin] results in increased expression of ZBTB32 mRNA (PMID 25613284)
- [Tetradecanoylphorbol Acetate co-treated with Ionomycin] results in decreased expression of ZBTB4 mRNA (PMID 25613284)
- [Tetradecanoylphorbol Acetate co-treated with Ionomycin] affects the expression of ZBTB43 mRNA (PMID 25613284)
- [Tetradecanoylphorbol Acetate co-treated with Ionomycin] results in decreased expression of ZBTB48 mRNA (PMID 25613284)
- [Tetradecanoylphorbol Acetate co-treated with Ionomycin] results in increased expression of ZBTB49 mRNA (PMID 25613284)
- [Tetradecanoylphorbol Acetate co-treated with Ionomycin] results in increased expression of ZBTB8OS mRNA (PMID 25613284)
- [Tetradecanoylphorbol Acetate co-treated with Ionomycin] results in decreased expression of ZC3H10 mRNA (PMID 25613284)
- [Tetradecanoylphorbol Acetate co-treated with Ionomycin] results in decreased expression of ZC3H12A mRNA (PMID 25613284)
- [Tetradecanoylphorbol Acetate co-treated with Ionomycin] results in increased expression of ZC3H12C mRNA (PMID 25613284)
- [Tetradecanoylphorbol Acetate co-treated with Ionomycin] results in increased expression of ZC3H14 mRNA (PMID 25613284)
- [Tetradecanoylphorbol Acetate co-treated with Ionomycin] results in decreased expression of ZC3H7B mRNA (PMID 25613284)
- [Tetradecanoylphorbol Acetate co-treated with Ionomycin] results in increased expression of ZC3H8 mRNA (PMID 25613284)
- [Tetradecanoylphorbol Acetate co-treated with Ionomycin] results in increased expression of ZC3HC1 mRNA (PMID 25613284)
- [Tetradecanoylphorbol Acetate co-treated with Ionomycin] results in increased expression of ZCCHC10 mRNA (PMID 25613284)
- [Tetradecanoylphorbol Acetate co-treated with Ionomycin] results in increased expression of ZCCHC2 mRNA (PMID 25613284)
- [Tetradecanoylphorbol Acetate co-treated with Ionomycin] results in increased expression of ZCCHC9 mRNA (PMID 25613284)
- [Tetradecanoylphorbol Acetate co-treated with Ionomycin] results in decreased expression of ZCWPW1 mRNA (PMID 25613284)
- [Tetradecanoylphorbol Acetate co-treated with Ionomycin] results in decreased expression of ZDHHC14 mRNA (PMID 25613284)
- [Tetradecanoylphorbol Acetate co-treated with Ionomycin] results in decreased expression of ZDHHC20 mRNA (PMID 25613284)
- [Tetradecanoylphorbol Acetate co-treated with Ionomycin] affects the expression of ZEB1 mRNA (PMID 25613284)
- [Tetradecanoylphorbol Acetate co-treated with Ionomycin] results in increased expression of ZFAND1 mRNA (PMID 25613284)
- [Tetradecanoylphorbol Acetate co-treated with Ionomycin] results in decreased expression of ZFAND2B mRNA (PMID 25613284)
- [Tetradecanoylphorbol Acetate co-treated with Ionomycin] results in increased expression of ZFAND6 mRNA (PMID 25613284)
- [Tetradecanoylphorbol Acetate co-treated with Ionomycin] results in decreased expression of ZFHX3 mRNA (PMID 25613284)
- [Tetradecanoylphorbol Acetate co-treated with Ionomycin] affects the expression of ZFP36 mRNA (PMID 25613284)
- [Tetradecanoylphorbol Acetate co-treated with Ionomycin] results in increased expression of ZFP36L1 mRNA (PMID 25613284)
- [Tetradecanoylphorbol Acetate co-treated with Ionomycin] results in decreased expression of ZFP90 mRNA (PMID 25613284)
- [Tetradecanoylphorbol Acetate co-treated with Ionomycin] results in increased expression of ZFR mRNA (PMID 25613284)
- [Tetradecanoylphorbol Acetate co-treated with Ionomycin] results in decreased expression of ZFYVE16 mRNA (PMID 25613284)
- [Tetradecanoylphorbol Acetate co-treated with Ionomycin] results in decreased expression of ZFYVE26 mRNA (PMID 25613284)
- [Tetradecanoylphorbol Acetate co-treated with Ionomycin] results in decreased expression of ZFYVE27 mRNA (PMID 25613284)
- [Tetradecanoylphorbol Acetate co-treated with Ionomycin] results in increased expression of ZGRF1 mRNA (PMID 25613284)
- [Tetradecanoylphorbol Acetate co-treated with Ionomycin] results in decreased expression of ZMAT5 mRNA (PMID 25613284)
- [Tetradecanoylphorbol Acetate co-treated with Ionomycin] results in increased expression of ZMPSTE24 mRNA (PMID 25613284)
- [Tetradecanoylphorbol Acetate co-treated with Ionomycin] results in decreased expression of ZMYM2 mRNA (PMID 25613284)
- [Tetradecanoylphorbol Acetate co-treated with Ionomycin] results in decreased expression of ZMYND11 mRNA (PMID 25613284)
- [Tetradecanoylphorbol Acetate co-treated with Ionomycin] results in increased expression of ZMYND19 mRNA (PMID 25613284)
- [Tetradecanoylphorbol Acetate co-treated with Ionomycin] results in decreased expression of ZNF112 mRNA (PMID 25613284)
- [Tetradecanoylphorbol Acetate co-treated with Ionomycin] results in decreased expression of ZNF148 mRNA (PMID 25613284)
- [Tetradecanoylphorbol Acetate co-treated with Ionomycin] results in decreased expression of ZNF174 mRNA (PMID 25613284)
- [Tetradecanoylphorbol Acetate co-treated with Ionomycin] results in decreased expression of ZNF180 mRNA (PMID 25613284)
- [Tetradecanoylphorbol Acetate co-treated with Ionomycin] results in decreased expression of ZNF189 mRNA (PMID 25613284)
- [Tetradecanoylphorbol Acetate co-treated with Ionomycin] results in increased expression of ZNF200 mRNA (PMID 25613284)
- [Tetradecanoylphorbol Acetate co-treated with Ionomycin] results in decreased expression of ZNF205 mRNA (PMID 25613284)
- [Tetradecanoylphorbol Acetate co-treated with Ionomycin] results in increased expression of ZNF207 mRNA (PMID 25613284)
- [Tetradecanoylphorbol Acetate co-treated with Ionomycin] results in decreased expression of ZNF212 mRNA (PMID 25613284)
- [Tetradecanoylphorbol Acetate co-treated with Ionomycin] results in decreased expression of ZNF217 mRNA (PMID 25613284)
- [Tetradecanoylphorbol Acetate co-treated with Ionomycin] results in decreased expression of ZNF219 mRNA (PMID 25613284)
- [Tetradecanoylphorbol Acetate co-treated with Ionomycin] results in increased expression of ZNF239 mRNA (PMID 25613284)
- [Tetradecanoylphorbol Acetate co-treated with Ionomycin] results in decreased expression of ZNF24 mRNA (PMID 25613284)
- [Tetradecanoylphorbol Acetate co-treated with Ionomycin] results in increased expression of ZNF260 mRNA (PMID 25613284)
- [Tetradecanoylphorbol Acetate co-treated with Ionomycin] results in decreased expression of ZNF263 mRNA (PMID 25613284)
- [Tetradecanoylphorbol Acetate co-treated with Ionomycin] results in increased expression of ZNF280C mRNA (PMID 25613284)
- [Tetradecanoylphorbol Acetate co-treated with Ionomycin] results in increased expression of ZNF281 mRNA (PMID 25613284)
- [Tetradecanoylphorbol Acetate co-treated with Ionomycin] results in decreased expression of ZNF292 mRNA (PMID 25613284)
- [Tetradecanoylphorbol Acetate co-treated with Ionomycin] results in decreased expression of ZNF3 mRNA (PMID 25613284)
- [Tetradecanoylphorbol Acetate co-treated with Ionomycin] results in decreased expression of ZNF318 mRNA (PMID 25613284)
- [Tetradecanoylphorbol Acetate co-treated with Ionomycin] results in decreased expression of ZNF32 mRNA (PMID 25613284)
- [Tetradecanoylphorbol Acetate co-treated with Ionomycin] results in increased expression of ZNF326 mRNA (PMID 25613284)
- [Tetradecanoylphorbol Acetate co-treated with Ionomycin] results in increased expression of ZNF331 mRNA (PMID 25613284)
- [Tetradecanoylphorbol Acetate co-treated with Ionomycin] results in decreased expression of ZNF333 mRNA (PMID 25613284)
- [Tetradecanoylphorbol Acetate co-treated with Ionomycin] results in increased expression of ZNF346 mRNA (PMID 25613284)
- [Tetradecanoylphorbol Acetate co-treated with Ionomycin] results in decreased expression of ZNF354A mRNA (PMID 25613284)
- [Tetradecanoylphorbol Acetate co-treated with Ionomycin] results in decreased expression of ZNF362 mRNA (PMID 25613284)
- [Tetradecanoylphorbol Acetate co-treated with Ionomycin] results in decreased expression of ZNF366 mRNA (PMID 25613284)
- [Tetradecanoylphorbol Acetate co-treated with Ionomycin] results in decreased expression of ZNF395 mRNA (PMID 25613284)
- [Tetradecanoylphorbol Acetate co-treated with Ionomycin] results in decreased expression of ZNF462 mRNA (PMID 25613284)
- [Tetradecanoylphorbol Acetate co-treated with Ionomycin] results in decreased expression of ZNF471 mRNA (PMID 25613284)
- [Tetradecanoylphorbol Acetate co-treated with Ionomycin] results in decreased expression of ZNF500 mRNA (PMID 25613284)
- [Tetradecanoylphorbol Acetate co-treated with Ionomycin] results in increased expression of ZNF507 mRNA (PMID 25613284)
- [Tetradecanoylphorbol Acetate co-treated with Ionomycin] results in decreased expression of ZNF516 mRNA (PMID 25613284)
- [Tetradecanoylphorbol Acetate co-treated with Ionomycin] results in decreased expression of ZNF576 mRNA (PMID 25613284)
- [Tetradecanoylphorbol Acetate co-treated with Ionomycin] results in decreased expression of ZNF592 mRNA (PMID 25613284)
- [Tetradecanoylphorbol Acetate co-treated with Ionomycin] results in increased expression of ZNF593 mRNA (PMID 25613284)
- [Tetradecanoylphorbol Acetate co-treated with Ionomycin] results in decreased expression of ZNF608 mRNA (PMID 25613284)
- [Tetradecanoylphorbol Acetate co-treated with Ionomycin] results in decreased expression of ZNF618 mRNA (PMID 25613284)
- [Tetradecanoylphorbol Acetate co-treated with Ionomycin] results in increased expression of ZNF622 mRNA (PMID 25613284)
- [Tetradecanoylphorbol Acetate co-treated with Ionomycin] results in increased expression of ZNF639 mRNA (PMID 25613284)
- [Tetradecanoylphorbol Acetate co-treated with Ionomycin] results in decreased expression of ZNF644 mRNA (PMID 25613284)
- [Tetradecanoylphorbol Acetate co-treated with Ionomycin] results in decreased expression of ZNF652 mRNA (PMID 25613284)
- [Tetradecanoylphorbol Acetate co-treated with Ionomycin] results in decreased expression of ZNF688 mRNA (PMID 25613284)
- [Tetradecanoylphorbol Acetate co-treated with Ionomycin] results in increased expression of ZNF7 mRNA (PMID 25613284)
- [Tetradecanoylphorbol Acetate co-treated with Ionomycin] results in decreased expression of ZNF710 mRNA (PMID 25613284)
- [Tetradecanoylphorbol Acetate co-treated with Ionomycin] results in decreased expression of ZNF74 mRNA (PMID 25613284)
- [Tetradecanoylphorbol Acetate co-treated with Ionomycin] results in decreased expression of ZNF782 mRNA (PMID 25613284)
- [Tetradecanoylphorbol Acetate co-treated with Ionomycin] results in increased expression of ZNF827 mRNA (PMID 25613284)
- [Tetradecanoylphorbol Acetate co-treated with Ionomycin] results in decreased expression of ZNF831 mRNA (PMID 25613284)
- [Tetradecanoylphorbol Acetate co-treated with Ionomycin] results in decreased expression of ZNFX1 mRNA (PMID 25613284)
- [Tetradecanoylphorbol Acetate co-treated with Ionomycin] results in increased expression of ZNHIT6 mRNA (PMID 25613284)
- [Tetradecanoylphorbol Acetate co-treated with Ionomycin] results in increased expression of ZPBP mRNA (PMID 25613284)
- [Tetradecanoylphorbol Acetate co-treated with Ionomycin] results in increased expression of ZPR1 mRNA (PMID 25613284)
- [Tetradecanoylphorbol Acetate co-treated with Ionomycin] results in increased expression of ZRANB2 mRNA (PMID 25613284)
- [Tetradecanoylphorbol Acetate co-treated with Ionomycin] results in decreased expression of ZSCAN18 mRNA (PMID 25613284)
- [Tetradecanoylphorbol Acetate co-treated with Ionomycin] results in decreased expression of ZSCAN20 mRNA (PMID 25613284)
- [Tetradecanoylphorbol Acetate co-treated with Ionomycin] results in increased expression of ZSCAN25 mRNA (PMID 25613284)
- [Tetradecanoylphorbol Acetate co-treated with Ionomycin] results in decreased expression of ZSWIM5 mRNA (PMID 25613284)
- [Tetradecanoylphorbol Acetate co-treated with Ionomycin] results in increased expression of ZSWIM6 mRNA (PMID 25613284)
- [Tetradecanoylphorbol Acetate co-treated with Ionomycin] results in decreased expression of ZUP1 mRNA (PMID 25613284)
- [Tetradecanoylphorbol Acetate co-treated with Ionomycin] results in increased expression of ZW10 mRNA (PMID 25613284)
- [Tetradecanoylphorbol Acetate co-treated with Ionomycin] results in increased expression of ZWILCH mRNA (PMID 25613284)
- [Tetradecanoylphorbol Acetate co-treated with Ionomycin] results in decreased expression of ZYX mRNA (PMID 25613284)
- [Tetradecanoylphorbol Acetate co-treated with Ionomycin] results in increased expression of ZZZ3 mRNA (PMID 25613284)
